LOX pathway
A dual positional specific lipoxygenase functions in the generation of flavor compounds during climacteric ripening of apple. Doreen Schiller, et al. Hortic Res. 2015;2:15003. PMC4595979, Figure 1

The LOX pathway. The dioxygenation of PUFAs by 9- and 13-LOX activity forms precursors for important phytooxylipins with functions in plant defense, wound signaling, senescence and fruit ripening. The formation of fruit esters from 13-hydroperoxide occurs by the HPL pathway and the action of AAT. AAT, alcohol acyl-CoA transferase; ADH, alcohol dehydrogenase; AOS, allene oxid synthase; DES, divinyl ether synthase; HPL, hydroperoxide lyase; POX, peroxygenase, PUFA, polyunsaturated fatty acid. Adapted from Feussner and Wasternack.

Possible Homo sapiens genes, matched automatically to the figure's text: LOX, DES, CS
